Dimethyltubocurarine (BAN)
KEGG drug D07272

[Properties]
  Formula: C39H45N2O6
  Exact mass: 637.3278
  Mol weight: 637.78

[Efficacy]
  Neuromuscular blocking agent

[Pathways of the targets]
  Neuroactive ligand-receptor interaction (hsa04080)

[Interactions]
  Drug interaction

[Class]
  Musculo-skeletal system agent
  DG01740  Curare alkaloid

[Classification]
  Anatomical Therapeutic Chemical (ATC) classification > M MUSCULO-SKELETAL SYSTEM > M03 MUSCLE RELAXANTS > M03A MUSCLE RELAXANTS, PERIPHERALLY ACTING AGENTS > M03AA Curare alkaloids > M03AA04 Dimethyltubocurarine
  Drug groups > Musculo-skeletal system agent > DG01740  Curare alkaloid
  Target-based classification of drugs > Ion channels > Ligand-gated ion channels > Acetylcholine (nicotinic) > CHRN (neuronal type)

[Comment]
  ATC code: M03AA04

[Cross-references]
  CAS: 35-67-6
  PubChem: 51091610
  LigandBox: D07272
